MNXR167953: reaction in the MetaNetX namespace

Reaction: a fatty acid (MNXM1371144) + 2-(9Z-octadecenoyl)-sn-glycero-3-phosphate (MNXM738749) = a 1-acyl-2-(9Z-octadecenoyl)-sn-glycero-3-phosphate (MNXM146786) + H2O (WATER)
Not balanced or not checked.
Compounds:
- a fatty acid (MNXM1371144; chebi:28868), CO2*, charge -1, SMILES [*]C(=O)[O-]
- 2-(9Z-octadecenoyl)-sn-glycero-3-phosphate (MNXM738749; chebi:77593), C21H39O7P, charge -2, SMILES CCCCCCCC/C=C\CCCCCCCC(=O)O[C@H](CO)COP(=O)([O-])[O-]
- a 1-acyl-2-(9Z-octadecenoyl)-sn-glycero-3-phosphate (MNXM146786; chebi:74917), C22H38O8P*, charge -2, SMILES [*]C(=O)OC[C@H](COP(=O)([O-])[O-])OC(=O)CCCCCCC/C=C\CCCCCCCC
- H2O (WATER; mnx:WATER), H2O, charge 0, SMILES [H]O[H]

The same reaction in each source database:
- Rhea 41167: a 1-acyl-2-(9Z-octadecenoyl)-sn-glycero-3-phosphate + H2O = 2-(9Z-octadecenoyl)-sn-glycero-3-phosphate + a fatty acid + H(+)
